MNXR198828: Undecaprenyl diphosphate synthase

Reaction: 8 diphosphate (MNXM11) + undecaprenyl diphosphate (MNXM1364680) = farnesyl diphosphate (MNXM1363834) + 8 isopentenyl diphosphate (MNXM83)
Mass and charge balanced.
Compounds:
- diphosphate (MNXM11; chebi:33019), HO7P2, charge -3, SMILES [H]OP(=O)([O-])OP(=O)([O-])[O-]
- undecaprenyl diphosphate (MNXM1364680; chebi:53042), C55H92O7P2, charge 0, SMILES CC(C)=CCCC(C)=CCCC(C)=CCCC(C)=CCCC(C)=CCCC(C)=CCCC(C)=CCCC(C)=CCCC(C)=CCCC(C)=CCCC(C)=CCOP(=O)(O)OP(=O)(O)O
- farnesyl diphosphate (MNXM1363834; chebi:50277), C15H28O7P2, charge 0, SMILES CC(C)=CCCC(C)=CCCC(C)=CCOP(=O)(O)OP(=O)(O)O
- isopentenyl diphosphate (MNXM83; chebi:128769), C5H9O7P2, charge -3, SMILES C=C(C)CCOP(=O)([O-])OP(=O)([O-])[O-]
EC numbers: 2.5.1; 2.5.1.31 (ditrans,polycis-undecaprenyl-diphosphate synthase [(2E,6E)-farnesyl-diphosphate specific]); 2.5.1.M1

The same reaction in each source database:
- BiGG UDCPDPS (Undecaprenyl diphosphate synthase): 8 Diphosphate + Undecaprenyl diphosphate = Farnesyl diphosphate + 8 Isopentenyl diphosphate
- SABIO-RK 12133: 8 Isopentenyl diphosphate + trans,trans-Farnesyl diphosphate = 8 Diphosphate + Undecaprenyl diphosphate
